Polycyclic Aromatic Hydrocarbons
Danio rerio, Comparative Toxicogenomics Database, MeSH D011084

Effects on cell and tissue processes:
- [Tobacco Smoke Pollution results in increased xenobiotic transport] which results in increased uptake of Polycyclic Aromatic Hydrocarbons, in Head (PMID 29221954)
- [Tobacco Smoke Pollution results in increased xenobiotic transport] which results in increased uptake of Polycyclic Aromatic Hydrocarbons, in Yolk Sac (PMID 29221954)
- [Tobacco Smoke Pollution results in increased xenobiotic transport] which results in increased uptake of Polycyclic Aromatic Hydrocarbons, in Torso (PMID 29221954)
